Curated chemical-gene interactions, Comparative Toxicogenomics Database
Organism: Homo sapiens

Interactions in context:
- chrysoeriol inhibits the reaction [[NQO2 protein results in increased oxidation of 1-benzyl-1,4-dihydronicotinamide] which results in increased reduction of the compound] (PMID 20399199)
- chrysoeriol inhibits the reaction [[NQO2 protein results in increased oxidation of nicotinamide-beta-riboside] which results in increased reduction of the compound] (PMID 20399199)
- Melatonin inhibits the reaction [[NQO2 protein results in increased oxidation of 1-benzyl-1,4-dihydronicotinamide] which results in increased reduction of the compound] (PMID 20399199)
- Melatonin inhibits the reaction [[NQO2 protein results in increased oxidation of nicotinamide-beta-riboside] which results in increased reduction of the compound] (PMID 20399199)
- N-(2-(2-methoxy-6H-dipyrido(2,3-a-3,2-e)pyrrolizin-11-yl)ethyl)-2-furamide inhibits the reaction [[NQO2 protein results in increased oxidation of 1-benzyl-1,4-dihydronicotinamide] which results in increased reduction of the compound] (PMID 20399199)
- N-(2-(2-methoxy-6H-dipyrido(2,3-a-3,2-e)pyrrolizin-11-yl)ethyl)-2-furamide inhibits the reaction [[NQO2 protein results in increased oxidation of nicotinamide-beta-riboside] which results in increased reduction of the compound] (PMID 20399199)
- [NQO2 protein results in increased oxidation of 1-benzyl-1,4-dihydronicotinamide] which results in increased reduction of the compound (PMID 20399199)
- [NQO2 protein results in increased oxidation of nicotinamide-beta-riboside] which results in increased reduction of the compound (PMID 20399199)
- Resveratrol inhibits the reaction [[NQO2 protein results in increased oxidation of 1-benzyl-1,4-dihydronicotinamide] which results in increased reduction of the compound] (PMID 20399199)
- Resveratrol inhibits the reaction [[NQO2 protein results in increased oxidation of nicotinamide-beta-riboside] which results in increased reduction of the compound] (PMID 20399199)

Compound: Ubiquinone Q2 (MeSH C025204)
